Organism: Homo sapiens
Assembly: Heterotrimer.

Components:
- LAMC1 (Laminin subunit gamma-1, UniProt P11047), 1 copy
- LAMA2 (Laminin subunit alpha-2, UniProt P24043), 1 copy
- LAMB2 (Laminin subunit beta-2, UniProt P55268), 1 copy

Reactome: R-HSA-2328137
Evidence: biological system reconstruction evidence based on inference from background scientific knowledge used in manual assertion (ECO:0005547)
References: PMID 17453709

Complex: Laminin-221 complex
Complex Portal accession: CPX-1773
Also called: LM-221; Laminin-4 complex; S-merosin

Major component of basment membranes which binds to cells via a high affinity, cell-surface receptor. Role in the attachment, migration and organization of cells into tissues during embryonic development by interacting with other extracellular matrix components.

Properties: Complex glycoprotein, consisting of three different polypeptide chains (alpha, beta, gamma), which are bound to each other by disulfide bonds into a cross-shaped molecule comprising one long and three short arms with globules at each end.

Gene Ontology: laminin-4 complex (GO:0005609); extracellular matrix structural constituent (GO:0005201); regulation of cell migration (GO:0030334); regulation of embryonic development (GO:0045995); regulation of cell adhesion (GO:0030155)